Caption: A proposed working model of how the H. pylori infection-induced NF-kB signaling pathway upregulates SOD2, leading to the activation of the AKT signaling pathway involved in gastric tumorigenesis, as well as insensitivity to ferroptosis signaling contributing to resistance to 5-FU in GC cells
Paper: Superoxide dismutase promotes gastric tumorigenesis mediated by Helicobacter pylori and enhances resistance to 5-fluorouracil in gastric cancer. Hongbing Fu, et al. iScience. 2025 Feb 21;28(2). PMC11787496, F8
Pathway figure: Proposed working model of how the H
